Anionic Backbone in NHC‐Stabilized Coinage Metal Complexes: New Precursors for Atomic Layer Deposition
PMC9303662
